Plant innate immunity vs
Crop immunity against viruses: outcomes and future challenges. Valérie Nicaise. Front Plant Sci. 2014;5:660. PMC4240047, F3

Plant innate immunity vs. Plant adaptive immunity. Following entry into a host cell and genome decapsidation, the virus genome is liberated and replicated, leading to the accumulation of pathogenic nucleic acids that are perceived as viral PAMPs by specific intracellular PRRs. This recognition triggers a downstream cascade leading to PTI responses. Virus genome translation (occurring simultaneous to replication) leads to the synthesis of the virus-encoded proteins, among which viral pathogenic effectors enable the suppression of PTI signaling. In turn, specific plant R genes interact (directly or indirectly) with these effectors (that are then called avirulence factors) to trigger ETI. In the case of plant adaptive immunity illustrated by RNA interference (RNAi), the virus-derived elicitor molecules, corresponding to replicative dsRNAs or structured (str-RNA) viral genomes, are recognized by DCLs, key component of the silencing machinery that leads to virus degradation at the nucleic acid level. Viral proteins acting as RNAi-suppressing effectors interfere with this defense pathway. A recent publication () suggests silencing suppressors may be targeted by ETI-like mechanisms, restoring plant resistance. The main steps of the virus cycle into the first infected cell have been mentioned into gray boxes.

Candidate Homo sapiens genes, from OCR of the figure and alias matching: NECTIN1, NR1I2, ATP6AP2, SERPINB6, NLRP6
